Ligand: A0A140LIG9
Organism: Mus musculus

Receptors in cell-cell communication lists:
1. Erbb2 (Receptor tyrosine-protein kinase erbB-2): listed by OmniPath ligrecextra; stimulation; PMID 9275162, 7514177, 1350381, 23331499, 14737100, 19293191
2. Erbb3 (Receptor tyrosine-protein kinase erbB-3): listed by OmniPath ligrecextra; stimulation; PMID 9275162, 9168115, 8702572, 16189514, 7592681, 10913256, 11555649, 7514177, 26148232, 33961781, 11389077, 16843264, 37398436, 10214951, 17697999, 10970856, 7477375, 34759323, 9565587, 23331499, 30523157
3. Erbb4 (Receptor tyrosine-protein kinase erbB-4): listed by OmniPath ligrecextra; stimulation; PMID 9275162, 9168115, 22699492, 8062828, 10348342, 10537356, 7721889, 10214951, 10970856, 14967450, 9565587, 25052836, 23331499
4. Gpc1 (Glypican-1): listed by OmniPath ligrecextra; PMID 32196115